Transport in Escherichia coli O127:H6 str. E2348/69
Subsystem of iE2348C_1286, a genome-scale metabolic model of Escherichia coli O127:H6 str. E2348/69. It holds 15 reactions and 14 genes.

1. Chitobiose transport via PTS (CHITOBpts)
   Chitobiose [periplasm] + Phosphoenolpyruvate [cytosol] -> Chitobiose-6-phosphate [cytosol] + Pyruvate [cytosol]
   Genes: E2348C_RS09955 and E2348C_RS09965 and E2348C_RS09960 and E2348C_RS13965 and E2348C_RS13970 Closed in the default model.

2. Glycine betaine transport via proton symport (periplasm) (GLYBt2pp_copy2)
   Glycine betaine [periplasm] + H+ [periplasm] <-> Glycine betaine [cytosol] + H+ [cytosol]
   Genes: E2348C_RS23880

3. Myo-inositol transport (INOSTtpp)
   H+ [periplasm] + Myo-Inositol [periplasm] -> H+ [cytosol] + Myo-Inositol [cytosol]

4. Inositol transport in via proton symport (INSTt2)
   H+ [extracellular space] + Myo-Inositol [extracellular space] <-> H+ [cytosol] + Myo-Inositol [cytosol]

5. Tricarballylate transport into periplasm (TCBt2ex)
   Tricarballylate [extracellular space] -> Tricarballylate [periplasm]

6. L-leucine transport in via sodium symport (LEUt4rpp)
   L-Leucine [periplasm] + Sodium [periplasm] <-> L-Leucine [cytosol] + Sodium [cytosol]
   Genes: E2348C_RS01770

7. Nicotinamide riboside transport (RNAMtpp)
   N Ribosylnicotinamide [periplasm] -> N Ribosylnicotinamide [cytosol]
   Genes: E2348C_RS03370

8. Octadecanoate transport via proton symport (OCDCAt2pp)
   H+ [periplasm] + Octadecanoate (n-C18:0) [periplasm] -> H+ [cytosol] + Octadecanoate (n-C18:0) [cytosol]
   Genes: E2348C_RS13295

9. Dodecanoate transport via proton symport (DDCAt2pp)
   Dodecanoate (n-C12:0) [periplasm] + H+ [periplasm] -> Dodecanoate (n-C12:0) [cytosol] + H+ [cytosol]
   Genes: E2348C_RS13300

10. Tetradecanoate transport via proton symport (TTDCAt2pp)
   H+ [periplasm] + Tetradecanoate (n-C14:0) [periplasm] -> H+ [cytosol] + Tetradecanoate (n-C14:0) [cytosol]
   Genes: E2348C_RS13300

11. Hexadecanoate transport via proton symport (HDCAt2pp)
   H+ [periplasm] + Hexadecanoate (n-C16:0) [periplasm] -> H+ [cytosol] + Hexadecanoate (n-C16:0) [cytosol]
   Genes: E2348C_RS13290

12. 4-hydroxy-L-threonine transport (4HTHRtex)
   4-Hydroxy-L-threonine [extracellular space] <-> 4-Hydroxy-L-threonine [periplasm]
   Genes: E2348C_RS01240 or E2348C_RS08210 or E2348C_RS12650

13. Octadecenoate transport via proton symport (OCDCEAt2pp)
   H+ [periplasm] + Octadecenoate (n-C18:1) [periplasm] -> H+ [cytosol] + Octadecenoate (n-C18:1) [cytosol]
   Genes: E2348C_RS13295

14. 1-deoxy-d-xyluose transport (DXYLUDtex)
   1-deoxy-D-xylulose [extracellular space] <-> 1-deoxy-D-xylulose [periplasm]
   Genes: E2348C_RS01240 or E2348C_RS08210 or E2348C_RS12650

15. L-gulonate transport (GULNLtex)
   L-gulonate [extracellular space] <-> L-gulonate [periplasm]
   Genes: E2348C_RS01240 or E2348C_RS08210 or E2348C_RS12650